Onapristone (INN)
KEGG drug D09571

Properties:
Formula: C29H39NO3
Exact mass: 449.2930
Mol weight: 449.62

Efficacy:
Antineoplastic, Progesterone receptor antagonist

Targets:
NR3C3 (PGR)

Pathways of the targets:
Progesterone-mediated oocyte maturation (hsa04914)

Class:
Hormonal agent
DG01667  Progesterone receptor antagonist

Classification:
Drug groups > Hormonal agent > DG01667  Progesterone receptor antagonist
Target-based classification of drugs > Nuclear receptors > Estrogen like receptors > 3-Ketosteroid receptor > NR3C3 (PGR)

Cross-references:
CAS: 96346-61-1
PubChem: 124490311
ChEBI: 229800
LigandBox: D09571
